cyclopropane fatty acid (CFA) biosynthesis

Organisms with evidence: Mycobacterium tuberculosis H37Rv, Escherichia coli str. K-12 substr. MG1655
Source: MetaCyc

Reaction steps:
1. S-adenosyl-L-methionine + a [phospholipid] cis-olefinic fatty acid => a [phospholipid] fatty acid containing cyclopropane + S-adenosyl-L-homocysteine + H+ (EC 2.1.1.79; 2.1.1.79-RXN)
   enzyme: cyclopropane-fatty-acyl-phospholipid synthase [Mycobacterium tuberculosis], encoded by mmaA2 (Rv0644c)
   enzyme: cyclopropane fatty acyl phospholipid synthase [Escherichia coli], encoded by cfa (b1661); cofactors: hydrogencarbonate; inhibited by p-hydroxymercuribenzoate, N-ethylmaleimide, boric acid (competitive), sinefungin, S-adenosyl-L-homocysteine (competitive), A9145C, 5,5'-dithio-bis-2-nitrobenzoate, dioctylamine (competitive); located in inner membrane (sensu Gram-negative Bacteria), cytosol

Genes (2): mmaA2, cfa

Identifier: PWY0-541
Pathway class: Cyclopropane Fatty Acid Biosynthesis
Expected taxonomic range: Bacteria
